Regulator: MORC3 (MORC family CW-type zinc finger 3)
Species: Homo sapiens
Database: CollecTRI2
Regulator class: candidate transcription cofactor
Content: signed links from curated resources and from text mining of abstracts (ExTRI2); counts in brackets are statements of an increase or a decrease

Activated targets (2):
- CXCL8 (C-X-C motif chemokine ligand 8): ExTRI2; PMID 38174692
- TP53 (tumor protein p53): ExTRI2; PMID 17332504

Repressed targets (3):
- IFNA1 (interferon alpha 1): ExTRI2; PMID 38150467
- IFNB1 (interferon beta 1): ExTRI2, GOA (1 up, 1 down); PMID 34759314
- IRF3 (interferon regulatory factor 3): ExTRI2 (0 up, 2 down); PMID 38150467

Targets with no sign in the literature, given a positive sign by the database's default rules (4):
- SOST (sclerostin): ExTRI2; PMID 27188231
- SRCIN1 (SRC kinase signaling inhibitor 1): ExTRI2; PMID 19479859
- TNFRSF11B (TNF receptor superfamily member 11b): ExTRI2; PMID 27188231
- TNFSF11 (TNF superfamily member 11): ExTRI2; PMID 27188231
